Reaction: aldehydo-D-ribose 5-phosphate (MNXM1363911) + D-glyceraldehyde 3-phosphate (MNXM1372045) + NH4(+) (MNXM729302) = pyridoxal 5'-phosphate (MNXM161) + H(+) (MNXM1) + phosphate (MNXM9) + 4 H2O (WATER)
Mass and charge balanced.
Compounds:
- aldehydo-D-ribose 5-phosphate (MNXM1363911; chebi:58273), C5H9O8P, charge -2, SMILES O=C[C@H](O)[C@H](O)[C@H](O)COP(=O)([O-])[O-]
- D-glyceraldehyde 3-phosphate (MNXM1372045; chebi:59776), C3H5O6P, charge -2, SMILES O=C[C@H](O)COP(=O)([O-])[O-]
- NH4(+) (MNXM729302; chebi:28938), H4N, charge 1, SMILES [H][N+]([H])([H])[H]
- pyridoxal 5'-phosphate (MNXM161; chebi:597326), C8H8NO6P, charge -2, SMILES CC1=C(O)C(C=O)=C(COP(=O)([O-])[O-])C=N1
- H(+) (MNXM1; mnx:PROTON), H, charge 1, SMILES [H+]
- phosphate (MNXM9; chebi:43474), HO4P, charge -2, SMILES [H]OP(=O)([O-])[O-]
- H2O (WATER; mnx:WATER), H2O, charge 0, SMILES [H]O[H]

The same reaction in each source database:
- MetaCyc: D-ribose 5-phosphate + D-glyceraldehyde 3-phosphate + ammonia => pyridoxal 5'-phosphate + 4 H2O + phosphate
- Rhea: aldehydo-D-ribose 5-phosphate + D-glyceraldehyde 3-phosphate + NH4(+) = pyridoxal 5'-phosphate + phosphate + 4 H2O + H(+)

Names: pyridoxal 5'-phosphate synthase (glutamine hydrolyzing); D-ribose 5-phosphate,D-glyceraldehyde 3-phosphate pyridoxal 5'-phosphate-lyase; PdxST

Source identifiers: MetaCyc RXN-12590, Rhea 26405
MetaNetX MNXR152104
